MNXR203252: reaction in the MetaNetX namespace

Reaction: strychnine (MNXM12963) + CO2 (MNXM13) + H2O (WATER) = Prestrychnine (MNXM1556253) + H(+) (MNXM1)
Mass and charge balanced.
Compounds:
- strychnine (MNXM12963; chebi:90700), C21H23N2O2, charge 1, SMILES O=C1C[C@@H]2OCC=C3C[NH+]4CC[C@]56C7=CC=CC=C7N1[C@H]5[C@H]2[C@H]3C[C@H]46
- CO2 (MNXM13; chebi:16526), CO2, charge 0, SMILES O=C=O
- H2O (WATER; mnx:WATER), H2O, charge 0, SMILES [H]O[H]
- Prestrychnine (MNXM1556253; keggC:C22927), C22H24N2O5, charge 0, SMILES O=C(O)CC(=O)N1C2=CC=CC=C2[C@@]23CCN4CC5=CCO[C@@H](O)[C@@H]([C@H]12)[C@H]5C[C@H]43
- H(+) (MNXM1; mnx:PROTON), H, charge 1, SMILES [H+]

The same reaction in each source database:
- KEGG R13336: Prestrychnine <=> Strychnine + CO2 + H2O
- Rhea 80923: prestrychnine + H(+) = strychnine + CO2 + H2O
